Organism: Escherichia coli K-12 MG1655
Source: RegulonDB 14.5
Location: 4105820-4106387, forward strand
Promoter sequences: the transcription start is the capital letter

Genes in order:
1. cpxP (b4484): periplasmic protein CpxP
2. cpxQ (b4716): small regulatory RNA CpxQ

Transcription units:
- cpxP, cpxQ, from promoter cpxPp (sigma70), start -35 from cpxP, sequence ctttacgttgttttacaccccctgacgcatgtttgcagcctgaatcgtaaactctctatcGttgaatcgcgacagaaagat; activated by CpxR-phosphorylated; ends at a mapped terminator. Weak evidence, PMID 9473036, 32385082, 23421615, 29497416.

Operon: cpxPQ
